OGG1: pathway-derived functional interactions
Reactome functional interaction network. Organism: Homo sapiens.

- OGG1 is acted on by [expression control] E2F1, EGR1.
- OGG1 is functionally linked, without direction, to [shared input] APEX1, NEIL1.